Malonyl-CoA biosynthesis in Brassica napus (Rape)

Class: Lipid metabolism

Sub-pathway: malonyl-CoA from acetyl-CoA
Step 1 of 1: Acetyl-coenzyme A carboxylase carboxyl transferase subunit beta, chloroplastic, gene accD, UniProt P48937, EC 2.1.3.15
  N(6)-carboxybiotinyl-L-lysyl-[protein] + acetyl-CoA = N(6)-biotinyl-L-lysyl-[protein] + malonyl-CoA [RHEA:54728]
  Cofactors: Zn(2+)
  Location: Plastid, chloroplast stroma
  Evidence for the pathway: by sequence model
